# Guanine nucleotide-binding protein G(I)/G(S)/G(T) subunit beta-1 (GNB1, UniProt P62873)

Organism: Homo sapiens

## Function
Guanine nucleotide-binding proteins (G proteins) are involved as a modulator or transducer in various transmembrane signaling systems. The beta and gamma chains are required for the GTPase activity, for replacement of GDP by GTP, and for G protein-effector interaction.

## Regulation
[Muscarinic acetylcholine receptor M1:5-hydroxytryptamine receptor 2C:Gαq:Guanine nucleotide-binding protein G(I)/G(S)/G(T) subunit beta-1:Guanine nucleotide-binding protein G(T) subunit gamma-T1:Tubby protein homolog] activates (+) [Gαq:1-phosphatidylinositol 4,5-bisphosphate phosphodiesterase beta1:Tubby protein homolog:PIP2 [3H]]